wcaK, colanic acid biosynthesis protein (Escherichia coli K-12)
============================================================

Lipid-related gene in the LIPID MAPS Proteome Database (LMP007540). Gene ID 946569. UniProt P71242.

Synonyms: ECK2039; JW2030
Summary: Overexpression causes a decrease in the amount of biofilm formed. [More information is available at EcoGene: EG13577]. WcaK may be involved in colanic acid synthesis based on sequence and its presence in a putative colanic acid synthesis operon , though there is no evidence suggesting a function for this protein. [More information is available at EcoCyc: G7096].
Pathway: Slime biogenesis; slime polysaccharide biosynthesis.
Similarity: Belongs to the polysaccharide pyruvyl transferase family. {ECO:0000305}.
BioCyc pathways: colanic acid building blocks biosynthesis; galactose degradation I (Leloir pathway)
GO function: transferase activity (IEA)
GO process: lipopolysaccharide biosynthetic process (IEA); slime layer polysaccharide biosynthetic process (IEA)
Domains: Colanic_acid_synth_WcaK; Polysacch_pyruvyl_Trfase